Reaction: H2O + (4R,5S)-4,5,6-Trihydroxy-2,3-dioxohexanoate <-> CO2 + L-Lyxonate (SABIO-RK)